Rcan1 (MGI:MGI:1890564)
Organism: Mus musculus
Type: Gene Ontology causal activity model

Annotated activities:
- Rcan1 acts causally upstream of or within response to stress [genetic interaction: PMID 16648267]
- Rcan1 acts causally upstream of or within response to ischemia (occurs in cardiac muscle tissue) [mutant phenotype: PMID 16648267]
- Rcan1 acts causally upstream of or within calcineurin-NFAT signaling cascade (occurs in fibroblast) [genetic interaction, mutant phenotype: PMID 16648267]
- Rcan1 acts causally upstream of or within response to oxidative stress (occurs in skeletal muscle tissue) [genetic interaction: PMID 16648267]
- Rcan1 acts causally upstream of or within short-term memory (occurs in brain) [genetic interaction: PMID 16648267]
- Rcan1 acts causally upstream of or within calcineurin-NFAT signaling cascade (occurs in skeletal muscle tissue) [genetic interaction: PMID 16648267]
- Rcan1 acts causally upstream of or within locomotion involved in locomotory behavior (occurs in brain) [genetic interaction: PMID 16648267]
- Rcan1 acts causally upstream of or within calcineurin-NFAT signaling cascade (occurs in T cell) [genetic interaction: PMID 16648267]
- Rcan1 acts causally upstream of or within skeletal muscle fiber development [direct assay: PMID 16024798]
- Rcan1 has protein phosphatase inhibitor activity [direct assay: PMID 16024798]
Other statements:
- Rcan1 (located in cytoplasm) [direct assay: PMID 10722714]
- Rcan1 (located in nucleus) [direct assay: PMID 10722714]